Organism: Mus musculus
Source: CORUM 5.0

Subunits:
- Epor
- Plcg1
- Trpc2

Complex: Epo-R-PLC-gamma-TRPC2 complex